Curated chemical-gene interactions, Comparative Toxicogenomics Database
Organism: organism not stated

Interactions in context:
- [[CYP1B1 protein results in increased hydroxylation of Estrone] which results in increased chemical synthesis of 4-hydroxyestrone] which results in increased abundance of the compound (PMID 28985473)

Effects on cell and tissue processes:
- the compound results in increased DNA modification, in MCF-7 Cells (PMID 28985473)

Compound: 4-hydroxyestrone-4-methyl ether (MeSH C035538)
